Reaction: UDP (MNXM1102128) + gibberellin A3 O-beta-D-glucoside (MNXM1106072) + H(+) (MNXM1) = UDP-alpha-D-glucose (MNXM1364019) + gibberellin A3 (MNXM1364189)
Mass and charge balanced.

The same reaction in each source database:
- Rhea: gibberellin A3 + UDP-alpha-D-glucose = gibberellin A3 O-beta-D-glucoside + UDP + H(+)

Names: gibberellin beta-D-glucosyltransferase
EC numbers: 2.4.1.176 (gibberellin beta-D-glucosyltransferase)
Source identifiers: Rhea 20025
MetaNetX MNXR191918
